Target: RFX4
Organism: Homo sapiens
Identifier: Q33E94
Protein name: Transcription factor RFX4

Regulation collected from pathway and interaction resources:
1. PRDM14 (PR domain zinc finger protein 14) regulates transcription of RFX4 [PAZAR, ReMap, DoRothEA confidence B; PMID 20953172]
2. Binding partners, no direction known: RFX2 [HPRD, SPIKE; PMID 11682486, 16189514]; RFX3 [HPRD, SPIKE; PMID 11682486, 16189514]

Intercellular roles and location: intracellular